Cebpa-Nfya complex
Mus musculus, CORUM

Functions: regulation of transcription, DNA-templated
Cell line: LS8 cells
Purification: coimmunoprecipitation
Reference: PMID 16595692

Subunits (2):
- Cebpa (CCAAT/enhancer binding protein alpha): CCAAT/enhancer-binding protein alpha
- Nfya (nuclear transcription factor-Y alpha): Nuclear transcription factor Y subunit alpha
